A drug

[Properties]
  Formula: C7H16N4O4S2
  Exact mass: 284.0613
  Mol weight: 284.36

[Efficacy]
  Disinfectant

The drug described above: Taurolidine (INN)
KEGG drug D07146

[Classification]
  Anatomical Therapeutic Chemical (ATC) classification > B BLOOD AND BLOOD FORMING ORGANS > B05 BLOOD SUBSTITUTES AND PERFUSION SOLUTIONS > B05C IRRIGATING SOLUTIONS > B05CA Antiinfectives > B05CA05 Taurolidine

[Comment]
  ATC code: B05CA05
  Product (mixture): D12737<US>

[Cross-references]
  CAS: 19388-87-5
  PubChem: 51091485
  LigandBox: D07146
  NIKKAJI: J9.698I
